Organism: Mus musculus
Source: miRTarBase
Content: experimentally tested microRNA to target interactions; genes are those of the organism named

Weak evidence from HITS-CLIP, PMID 19536157 (1):
- Nrp2 (neuropilin 2)

microRNA: mmu-miR-5122
